Organism: Homo sapiens

Complexes listed under this subunit:
1. [this subunit] x2 [PDB; PDB:2a3r]

Subunit: SULT1A3